PatH, Cytochrome P450 (MITE MITE0000335; uniprot A0A075TRL5, genpept AIG62144.1)

Organism: Penicillium expansum
Cluster: patulin (MIBiG BGC0000120)
Cytochrome P450 monooxygenase; M-cresol hydroxylase

Reaction 1: hydroxylation. Hydroxylation of m-cresol in patulin biosynthetic pathway.
  Cc1cccc(O)c1 => OCc1cccc(O)c1 (Hydroxylation of m-cresol in patulin biosynthetic pathway.) [intermediate]
  reaction SMARTS: [#8:1]-[#6:2]1:[#6:8]:[#6:7]:[#6:6]:[#6:4](-[#6:5]):[#6:3]:1>>[#8:1]-[#6:2]1:[#6:8]:[#6:7]:[#6:6]:[#6:4](-[#6:5]-[#8]):[#6:3]:1
  evidence: Heterologous expression; doi:10.1111/1462-2920.14542

References: doi:10.1111/1462-2920.14542